Reaction: ent-kaur-16-ene (MNXM1188) = Veatchine (MNXM13254)
Not balanced or not checked.
Compounds:
- ent-kaur-16-ene (MNXM1188; chebi:15415), C20H32, charge 0, SMILES C=C1C[C@@]23CC[C@@H]4C(C)(C)CCC[C@@]4(C)[C@@H]2CC[C@@H]1C3
- Veatchine (MNXM13254; chebi:9938), C22H33NO2, charge 0, SMILES C=C1C2CCC3C(CCC4[C@@]5(C)CCC[C@@]34C3OCCN3C5)(C2)[C@H]1O

The same reaction in each source database:
- KEGG: ent-Kaurene <=> Veatchine
- ModelSEED: ent-Kaurene = Veatchine

Names: R06196

Source identifiers: KEGG R06196, ModelSEED rxn04146
MetaNetX MNXR110062
